Relations of Homo sapiens PRELP in Comparative Toxicogenomics Database, through Pathway Commons
Gene-to-gene relations here were derived automatically, often by joining two papers through a shared chemical. They need not mean that one gene acts on the other.

PRELP has its expression controlled by NOG [PMID 27188386].
PRELP is affected by 6alpha-methylprednisolone [PMID 19192274]; Arsenic Trioxide [PMID 20458559, 26705709]; CGP 52608 [PMID 28238834]; T-2 toxin [PMID 31299295, 31863870]; Vitamin E [PMID 19244175]; Zinc deficiency [PMID 18356318]; aflatoxin B1 [PMID 27153756, 30157460]; benzo[a]pyrene [PMID 25690898]; benzo[e]pyrene [PMID 30157460]; bisphenol A [PMID 27685785, 30951980, 31715268, 32156529, 35504463]; cadmium atom [PMID 35301059]; calcitriol [PMID 26485663]; deoxynivalenol [PMID 31863870]; dorsomorphin [PMID 27188386]; doxorubicin [PMID 29803840]; entinostat [PMID 27188386]; ethylparaben [PMID 37690743]; methapyrilene [PMID 30157460]; methotrexate [PMID 19192274]; nickel atom [PMID 25583101]; ochratoxin A [PMID 29098329]; panobinostat [PMID 27188386]; prednisolone [PMID 19192274]; trichostatin A [PMID 24935251, 26272509, 27188386]; valproic acid [PMID 25979313, 29154799].
PRELP is in a complex with RORA.